Organism: Saccharomyces cerevisiae S288C
Source: Gene Ontology annotations (SGD)

Repressed targets (1):
- PPZ1 (S000004478), salt homeostasis regulator: target of protein serine/threonine phosphatase inhibitor activity, direct assay, PMID 9636153

Protein: SIS2
Regulator gene: S000001780, phosphopantothenoylcysteine decarboxylase complex subunit SIS2
